Pathway figure: Glucose-inositol relationships
Paper: Nutritional and Acquired Deficiencies in Inositol Bioavailability. Correlations with Metabolic Disorders. Simona Dinicola, et al. Int J Mol Sci. 2017 Oct;18(10):2187. PMC5666868, Figure 1
Possible Homo sapiens genes, matched automatically to the figure's text: AKT3, ADCY10, ADCY5, ADCY8, ADCY9, AKT1, ADCY6, AKT2, NMUR1, ADCY4, MIOX, ADCY7, TGFB3, ADCY3, ADCY2, TGFB1, TGFB2, ADCY1, IMPA1, ISYNA1

Caption: Glucose-inositol relationships. High glucose levels inhibit myo-Ins uptake by cells, by competing with SMT1/2 transporter systems. Moreover, through the activation of the polyol pathway, glucose extrudes myo-Ins from cells, thus “buffering” the increased osmolarity due to the augmented sorbitol levels. Biosynthesis of myo-Ins begins with G-6P enzymatic transformation into inositol-1-phosphate. However, high glucose levels indirectly inhibit myo-Ins biosynthesis, by increasing intracellular PA and consequently activating IP6K1, the principal negative regulator of myo-Ins de novo synthesis. Ultimately, glucose increases renal tubular catabolism and urinary loss of inositol through MIOX activation and overexpression. DAG, diacylglycerol; PKC, PKA, protein kinase C and A; G, glucose; G-6P, glucose-6-phosphate; Fru-6P, Fructose-6-phosphate; M, myo-inositol; IP6K1, inositol hexakisphosphate kinase; PA, phosphatidic acid; ISYNA1, d-3-myoinositol-phosphate synthase; IP3, inositol-3-phosphate; IMPA-1, inositol monophosphatase-1; MIOX, myo-inositol oxygenase; MIOXp, phosphorylated myo-inositol oxygenase; IP, inositol phosphate; PI, phosphatidyl-inositol; PIP2, phosphatidyl-inositol-4,5-biphosphate; PDK1, Pyruvate Dehydrogenase Kinase 1; AC, adenylate cyclase; G-PCR, G-protein coupled receptor.
